MNXR128646: unspecific monooxygenase

Reaction: H(+) + progesterone + O2 + NADPH = NADP(+) + 6beta-hydroxyprogesterone + H2O
Mass and charge balanced.
EC numbers: 1.14.14.1 (unspecific monooxygenase)

The same reaction in each source database:
- SABIO-RK 13564: H+ + NADPH + O2 + Progesterone = H2O + NADP+ + 6beta-Hydroxyprogesterone
